One subsystem of Lesiczka2024 - Genome-scale metabolic model of Rickettsia helvetica (BioModels MODEL2404170002), a genome-scale metabolic model of Rickettsia helvetica: 4 reactions and 3 genes.
The model assigns no subsystems; reactions are grouped by the KEGG pathway of their KEGG reaction, so a group may be only a fragment of its pathway.

1. Acetyl-CoA C-acetyltransferase, EC 2.3.1.9
   2 Acetyl-CoA <-> Acetoacetyl-CoA + CoA  (cytosol)
   Genes: Ir9_Rh_00257 or Ir9_Rh_00258

2. 3 hydroxyacyl CoA dehydrogenase  acetoacetyl CoA, EC 1.1.1.35
   Acetoacetyl-CoA + H+ + NADH <-> S 3 Hydroxybutyryl CoA + NAD+  (cytosol)
   Genes: Ir9_Rh_01521

3. 3 hydroxyacyl CoA dehydratase  3 hydroxybutanoyl CoA, EC 4.2.1.150, 4.2.1.17, 4.2.1.55
   S 3 Hydroxybutyryl CoA <-> Crotonoyl-CoA + H2O  (cytosol)

4. Aldehyde dehydrogenase (indole-3-acetaldehyde, NAD), EC 1.2.1.3
   H2O + Indole 3 acetaldehyde + NAD+ -> 2 H+ + Indole 3 acetate + NADH  (cytosol)

Genes: Ir9_Rh_00257, Ir9_Rh_00258, Ir9_Rh_01521

Subsystem: Tryptophan metabolism